Relations of Homo sapiens RECK in Comparative Toxicogenomics Database, through Pathway Commons
Gene-to-gene relations here were derived automatically, often by joining two papers through a shared chemical. They need not mean that one gene acts on the other.

RECK controls expression of EGFR [PMID 26026961].
RECK has its expression controlled by INS [PMID 28628672]; MIR21 [PMID 26026961]; NOG [PMID 27188386].
RECK is affected by (-)-epigallocatechin 3-gallate [PMID 22079256]; 17beta-estradiol [PMID 20660070]; 2,3,7,8-tetrachlorodibenzodioxine [PMID 20106945, 21632981, 33387578]; 3-isobutyl-1-methyl-7H-xanthine [PMID 28628672]; 5-aza-2'-deoxycytidine [PMID 17233834, 17443689, 21167264]; Dasatinib [PMID 20579391]; N(alpha)-methyl-L-tryptophan [PMID 31054353]; Resveratrol [PMID 18089832]; Selenium [PMID 19244175]; U0126 [PMID 21167264]; Ursonic acid [PMID 31790661]; aflatoxin B1 [PMID 20106945]; all-trans-retinoic acid [PMID 16604517, 23724009]; aristolochic acid A [PMID 33212167]; atrazine [PMID 22378314]; azathioprine [PMID 22623647]; benzo[a]pyrene [PMID 21632981]; bisphenol A [PMID 28628672, 31601247]; bisphenol F [PMID 28628672]; calcium dichloride [PMID 25824407]; cocaine [PMID 18000554]; copper(II) sulfate [PMID 19549813]; cyclosporin A [PMID 25562108, 27989131]; dexamethasone [PMID 28628672]; dorsomorphin [PMID 27188386].
RECK is affected by ellagic acid [PMID 21573219]; emetine [PMID 26332055]; entinostat [PMID 27188386]; folic acid [PMID 17320366, 21867686, 25629700]; fulvestrant [PMID 31601247]; hydrogen peroxide [PMID 18951874]; hydroquinone [PMID 31256213]; indometacin [PMID 28628672]; irinotecan [PMID 18927307]; nickel atom [PMID 25583101]; nickel dichloride [PMID 26026961]; nickel sulfate [PMID 22714537]; perfluorononanoic acid [PMID 32588087]; phenylmercury acetate [PMID 26272509, 27188386]; potassium chromate [PMID 22079256]; progesterone [PMID 20660070]; quercetin [PMID 21632981]; silicon dioxide [PMID 25895662]; sodium arsenite [PMID 21167264, 29361514]; solasodine [PMID 28283413]; sunitinib [PMID 31533062]; theophylline [PMID 18951874]; tomatidine [PMID 23566884]; trichostatin A [PMID 24935251, 28542535]; valproic acid [PMID 19101580, 23179753, 24383497, 24935251].
RECK is affected by zinc dichloride [PMID 21573219].